Glycolysis in Echinococcus multilocularis (Fox tapeworm)

Class: Carbohydrate degradation

Sub-pathway: D-glyceraldehyde 3-phosphate and glycerone phosphate from D-glucose
Step 4 of 4: Fructose-bisphosphate aldolase, gene FBPA, UniProt Q9GP32, EC 4.1.2.13
  beta-D-fructose 1,6-bisphosphate = D-glyceraldehyde 3-phosphate + dihydroxyacetone phosphate [RHEA:14729]

Sub-pathway: pyruvate from D-glyceraldehyde 3-phosphate
Step 1 of 5: Glyceraldehyde-3-phosphate dehydrogenase, UniProt Q27652, EC 1.2.1.12
  D-glyceraldehyde 3-phosphate + phosphate + NAD(+) = (2R)-3-phospho-glyceroyl phosphate + NADH + H(+) [RHEA:10300]
  Location: Cytoplasm
